Soil Pollutants, Radioactive
Homo sapiens, Comparative Toxicogenomics Database, MeSH D012990

Effects on cell and tissue processes:
- Soil Pollutants, Radioactive affects hemopoiesis, in Blood (PMID 18513393)
